Organism: Homo sapiens
Cofactors: Potassium
EC: 1.1.1.205
Copies in the complex: 4

## Function
Catalyzes the conversion of inosine 5'-phosphate (IMP) to xanthosine 5'-phosphate (XMP), the first committed and rate-limiting step in the de novo synthesis of guanine nucleotides, and therefore plays an important role in the regulation of cell growth. Could also have a single-stranded nucleic acid-binding activity and could play a role in RNA and/or DNA metabolism. It may also have a role in the development of malignancy and the growth progression of some tumors.

## Reactions catalysed
Inosinic acid + NAD + Water => Xanthylic acid + NADH
6-Thioinosine-5'-monophosphate + NAD + Water => Thioxanthine monophosphate + NADH

Enzyme or complex: Inosine-5'-monophosphate dehydrogenase 1 (IMPDH1, UniProt P20839)